Regulon: MlnR regulon
Organism: Thauera sp. MZ1T
Source: RegPrecise 3
Regulator type: Transcription factor
Size: 6 genes in 4 operons
Method: comparative genomics reconstruction; positions are relative to the first gene's start codon
Biological process: Malonate metabolism
Regulator family: GntR/Others
Regulator locus tag: Tmz1t_3487
Regulog: MlnR - Various betaproteobacteria

Regulated operons:
- mutB. Site: GCATTCATAATTATGGATAA at -254 (score 6.3). Genes: mutB (Tmz1t_3486): Methylmalonyl-CoA mutase (EC 5.4.99.2).
- epi. Site: TCCTCTATAATTATGAATTC at -49 (score 5.7). Genes: epi (Tmz1t_1139): Methylmalonyl-CoA epimerase (EC 5.1.99.1).
- ebA7223-Daro_1330-prpE. Site: GCGGCTATAATTATGAATCA at -64 (score 4.9). Genes: ebA7223 (Tmz1t_1612): YhdH, a putative quinone oxidoreductase; Daro_1330 (Tmz1t_1613): Two-component hybrid sensor and regulator; prpE (Tmz1t_1614): Propionate-CoA ligase.
- mlnR. Site: TTATCCATAATTATGAATGC at -176 (score 6.3). Genes: mlnR (Tmz1t_3487): Transcriptional regulator of malonate metabolism, GntR family.
